2,4-diaminobutyric acid
Homo sapiens, Comparative Toxicogenomics Database, MeSH C005959

Interactions in context:
- [beta-N-methylamino-L-alanine co-treated with 2,4-diaminobutyric acid] results in increased activity of CASP3 protein (PMID 28634653)
- [beta-N-methylamino-L-alanine co-treated with 2,4-diaminobutyric acid] results in increased expression of COX6B1 mRNA (PMID 28634653)
- [beta-N-methylamino-L-alanine co-treated with 2,4-diaminobutyric acid] results in increased activity of CTSB protein (PMID 28634653)
- [beta-N-methylamino-L-alanine co-treated with 2,4-diaminobutyric acid] results in increased activity of CTSL protein (PMID 28634653)
- [beta-N-methylamino-L-alanine co-treated with 2,4-diaminobutyric acid] results in increased expression of GPT2 mRNA (PMID 28634653)

Effects on cell and tissue processes:
- 2,4-diaminobutyric acid results in increased negative regulation of cell population proliferation, in Neural Stem Cells, Cell Line, Tumor (PMID 28634653)
